MNXR138148: Biotin synthase

Reaction: (4R,5S)-dethiobiotin (MNXM1020) + 2 sulfur (MNXM1107418) = hydrogen sulfide (MNXM1366460) + H(+) (MNXM1) + biotin (MNXM304)
Mass and charge balanced.
Compounds:
- (4R,5S)-dethiobiotin (MNXM1020; chebi:149473), C10H17N2O3, charge -1, SMILES C[C@@H]1NC(=O)N[C@@H]1CCCCCC(=O)[O-]
- sulfur (MNXM1107418; chebi:26833), S, charge 0, SMILES S
- hydrogen sulfide (MNXM1366460; chebi:29919), HS, charge -1, SMILES [H][S-]
- H(+) (MNXM1; mnx:PROTON), H, charge 1, SMILES [H+]
- biotin (MNXM304; chebi:57586), C10H15N2O3S, charge -1, SMILES O=C([O-])CCCC[C@@H]1SC[C@@H]2NC(=O)N[C@@H]21
EC numbers: 2.8.1.6 (biotin synthase)

The same reaction in each source database:
- BiGG BTS3r (Biotin synthase): Biotin + Hydrogen sulfide = Dethiobiotin + 2 Sulfur
- BiGG BTS_1 (Biotin synthase): Biotin + H+ + Hydrogen sulfide = Dethiobiotin + 2 Sulfur
- ModelSEED rxn00796 (biotin synthase; BTS3r): 2 S + Dethiobiotin = H+ + BIOT + H2S
